Pathway figure: Model depicting the molecular mechanism involved in counterregulation of TLR-induced inflammatory signature by dectin-1
Paper: The WNT Signaling Pathway Contributes to Dectin-1-Dependent Inhibition of Toll-Like Receptor-Induced Inflammatory Signature. Jamma Trinath, et al. Mol Cell Biol. 2014 Dec;34(23):4301-4314. PMC4248746, F10
Automatic matches of the figure's words to Homo sapiens gene names (unchecked): WNT5A, SYK, MYD88, IRAK1, CTNNB1, PIAS1
